Transcription factor: RB1CC1 (RB1 inducible coiled-coil 1)
Species: Homo sapiens
Database: OmniPath curated transcription factor targets

Targets, with the resources that list them (2):
- RB1 (RB transcriptional corepressor 1): TRRUST; PMID 12095676, 14533007, 20614030
- CDKN2A (cyclin dependent kinase inhibitor 2A): TRRUST; PMID 21637919
